Left side:
- alpha-D-glucose 1-phosphate [α-D-glucose 1-phosphate(2−)]: CHEBI:58601; formula C6H11O9P, charge -2; SMILES O=P([O-])([O-])O[C@H]1O[C@H](CO)[C@@H](O)[C@H](O)[C@H]1O
- ADP [ADP(3−)]: CHEBI:456216; formula C10H12N5O10P2, charge -3; SMILES Nc1ncnc2c1ncn2[C@@H]1O[C@H](COP(=O)([O-])OP(=O)([O-])[O-])[C@@H](O)[C@H]1O
- H(+) [hydron]: CHEBI:15378; formula H, charge 1; SMILES [H+]
Right side:
- ADP-alpha-D-glucose [ADP α-D-glucoside(2−)]: CHEBI:57498; formula C16H23N5O15P2, charge -2; SMILES Nc1ncnc2c1ncn2[C@@H]1O[C@H](COP(=O)([O-])OP(=O)([O-])O[C@H]2O[C@H](CO)[C@@H](O)[C@H](O)[C@H]2O)[C@@H](O)[C@H]1O
- phosphate [hydrogenphosphate]: CHEBI:43474; formula HO4P, charge -2; SMILES O=P([O-])([O-])O
Reaction SMILES (left to right): O=P([O-])([O-])O[C@H]1O[C@H](CO)[C@@H](O)[C@H](O)[C@H]1O.NC1=NC=NC2=C1N=CN2[C@@H]1O[C@H](COP(=O)([O-])OP(=O)([O-])[O-])[C@@H](O)[C@H]1O.[H+]>>NC1=NC=NC2=C1N=CN2[C@@H]1O[C@H](COP(=O)([O-])OP(=O)([O-])O[C@H]2O[C@H](CO)[C@@H](O)[C@H](O)[C@H]2O)[C@@H](O)[C@H]1O.O=P([O-])([O-])O
Status: approved, chemically balanced.

Enzymes curated in Swiss-Prot (1 proteins, 1 organisms):
- Arabidopsis thaliana (Mouse-ear cress): At5g18200, ADP-glucose phosphorylase (Q9FK51; experimental; PMID:16519510)

Literature: PMID:16519510

These participants make up RHEA:47708: alpha-D-glucose 1-phosphate + ADP + H(+) = ADP-alpha-D-glucose + phosphate
